MNXR147549: UDP-N-acetyl-D-galactosamine:polypeptide N-acetylgalactosaminyl transferase

Reaction: UDP-N-acetyl-alpha-D-galactosamine + Polypeptide = UDP + N-Acetyl-alpha-D-galactosaminyl-polypeptide
Not balanced or not checked.
Compounds:
- UDP-N-acetyl-alpha-D-galactosamine (MNXM1100890; chebi:67138), C17H25N3O17P2, charge -2, SMILES CC(=O)N[C@H]1[C@@H](OP(=O)([O-])OP(=O)([O-])OC[C@H]2O[C@@H](N3C=CC(=O)NC3=O)[C@H](O)[C@@H]2O)O[C@H](CO)[C@H](O)[C@@H]1O
- Polypeptide (MNXM733317; keggC:C00403), C6H8N3O4*3, charge 0, SMILES [*]C(N)C(=O)NC([*])C(=O)NC([*])C(=O)O
- UDP (MNXM1102128; chebi:58223), C9H11N2O12P2, charge -3, SMILES O=C1C=CN([C@@H]2O[C@H](COP(=O)([O-])OP(=O)([O-])[O-])[C@@H](O)[C@H]2O)C(=O)N1
- N-Acetyl-alpha-D-galactosaminyl-polypeptide (MNXM7559; keggC:C04387), C8H14NO6*, charge 0, SMILES [*]O[C@H]1O[C@H](CO)[C@H](O)[C@H](O)[C@H]1NC(C)=O
EC numbers: 2.4.1.41 (polypeptide N-acetylgalactosaminyltransferase)

The same reaction in each source database:
- KEGG R02183 (UDP-N-acetyl-D-galactosamine:polypeptide N-acetylgalactosaminyl transferase): UDP-N-acetyl-D-galactosamine + Polypeptide <=> UDP + N-Acetyl-alpha-D-galactosaminyl-polypeptide
